Pentose phosphate pathway in Shigella sonnei (strain Ss046)

Class: Carbohydrate degradation

Sub-pathway: D-ribose 5-phosphate from D-ribulose 5-phosphate (non-oxidative stage)
Step 1 of 1: Ribose-5-phosphate isomerase A, gene rpiA (SSON_3066), UniProt Q3YXV7, EC 5.3.1.6
  aldehydo-D-ribose 5-phosphate = D-ribulose 5-phosphate [RHEA:14657]
  Function: Catalyzes the reversible conversion of ribose-5-phosphate to ribulose 5-phosphate.
  Evidence for the pathway: by sequence model

Sub-pathway: D-glyceraldehyde 3-phosphate and beta-D-fructose 6-phosphate from D-ribose 5-phosphate and D-xylulose 5-phosphate (non-oxidative stage)
Step 2 of 3: Transaldolase 1, gene tal1 (SSON_0009), UniProt Q3Z606, EC 2.2.1.2
  D-sedoheptulose 7-phosphate + D-glyceraldehyde 3-phosphate = D-erythrose 4-phosphate + beta-D-fructose 6-phosphate [RHEA:17053]
  Location: Cytoplasm
  Evidence for the pathway: by sequence model
Step 2 of 3: Transaldolase 2, gene tal2 (SSON_2544), UniProt Q3YZ89, EC 2.2.1.2
  D-sedoheptulose 7-phosphate + D-glyceraldehyde 3-phosphate = D-erythrose 4-phosphate + beta-D-fructose 6-phosphate [RHEA:17053]
  Location: Cytoplasm
  Evidence for the pathway: by sequence model

Sub-pathway: D-ribulose 5-phosphate from D-glucose 6-phosphate (oxidative stage)
Step 2 of 3: 6-phosphogluconolactonase, gene pgl (SSON_0741), UniProt Q3Z422, EC 3.1.1.31
  6-phospho-D-glucono-1,5-lactone + H2O = 6-phospho-D-gluconate + H(+) [RHEA:12556]
  Function: Catalyzes the hydrolysis of 6-phosphogluconolactone to 6-phosphogluconate.
  Evidence for the pathway: by sequence model
